MEIS1-AS3 (Homo sapiens): relations recorded in Comparative Toxicogenomics Database

MEIS1-AS3 is affected by fulvestrant [PMID 31601247].